Coq6, coenzyme Q6 monooxygenase (Rattus norvegicus)
===================================================

Lipid-related gene in the LIPID MAPS Proteome Database (LMP013171). Gene ID 299195. UniProt Q68FU7.

Alternate names: ubiquinone biosynthesis monooxygenase COQ6; coenzyme Q6 homolog, monooxygenase;
Map Location: 6q31
EC Number: 1.14.13.-
Cofactor: Name=FAD; Xref=ChEBI:CHEBI:57692; Evidence= ;
Pathway: Cofactor biosynthesis; ubiquinone biosynthesis.
Similarity: Belongs to the UbiH/COQ6 family
Subcellular Location: Golgi apparatus . Cell projection . Note=Localizes to podocyte cell processes.
Subunit: Interacts with ADCK4 and COQ7
Tissue Specificity: In the kidney, expressed almost exclusively in glomerular podocytes. In the inner ear, expressed in the spiral ganglion, as well as in stria vascularis and spiral ligament cells
KEGG pathways: Metabolic pathways; Ubiquinone and other terpenoid-quinone biosynthesis; Ubiquinone biosynthesis, eukaryotes, 4-hydroxybenzoate => ubiquinone
Reactome pathways: Metabolism; Metabolism of lipids and lipoproteins; Ubiquinol biosynthesis
GO function: flavin adenine dinucleotide binding (IEA); oxidoreductase activity, acting on paired donors, with incorporation or reduction of molecular oxygen, NAD(P)H as one donor, and incorporation of one atom of oxygen (IEA)
GO process: ubiquinone biosynthetic process (IEA)
GO component: cell projection (IEA); Golgi apparatus (IEA); mitochondrion (IEA)
Domains: Aromatic-ring hydroxylase-like; Monooxygenase, FAD-binding; Ubiquinone biosynthesis hydroxylase, UbiH/UbiF/UbiI/COQ6; Ubiquinone biosynthesis hydroxylase, UbiH/UbiF/VisC/COQ6, conserved site; Ubiquinone biosynthesis monooxygenase, COQ6-type